Compound: 3-Hydroxyindolin-2-one
KEGG compound C11130
Also called: 1,3-Dihydro-3-hydroxy-2H-indol-2-one; Dioxindole

Properties
Formula: C8H7NO2
Exact mass: 149.0477
Mol weight: 149.15

Reactions
Indolin-2-one + [Reduced NADPH---hemoprotein reductase] + Oxygen <=> 3-Hydroxyindolin-2-one + [Oxidized NADPH---hemoprotein reductase] + H2O (R07421, EC 1.14.14.157)
3-Hydroxyindolin-2-one + [Reduced NADPH---hemoprotein reductase] + Oxygen <=> HBOA + [Oxidized NADPH---hemoprotein reductase] + H2O (R07422, EC 1.14.14.109)

Pathways
Benzoxazinoid biosynthesis (map00402)
Biosynthesis of various plant secondary metabolites (map00999)
Metabolic pathways (map01100)
Biosynthesis of secondary metabolites (map01110)

Modules
Benzoxazinoid biosynthesis, indoleglycerol phosphate => DIMBOA-glucoside (M00952)

Cross-references
CAS: 61-71-2
PubChem: 13312
ChEBI: 28536
J-GLOBAL: J4.817H
